A mathematical model


Species
- Cdk1CycB: symbol Cdk1_CycB; initial 20
- APC: symbol APC_cdc20; initial 0
- CycB: initial 60

Reactions
1. R1: (nothing) => Cdk1CycB
   modifiers: APC, CycB
   rate = (Cell * (Ks - (Adeg * Cdk1_CycB) - (Bdeg * pow(APC_cdc20,n_apc) * Cdk1_CycB / (pow(EC50apc,n_apc) + pow(APC_cdc20,n_apc))) + ((Acdc + (Bcdc * pow(Cdk1_CycB,n_cdc) / (pow(EC50cdc,n_cdc) + pow(Cdk1_CycB,n_cdc)))) * (CycB - Cdk1_CycB)) - ((Awee + (Bwee * pow(EC50wee,n_wee) / (pow(EC50wee,n_wee) + pow(Cdk1_CycB,n_wee)))) * Cdk1_CycB)))
   in Cell
2. R2: (nothing) => CycB
   modifier: APC
   rate = (Cell * (Ks - (Adeg * CycB) - (Bdeg * pow(APC_cdc20,n_apc) * CycB / (pow(EC50apc,n_apc) + pow(APC_cdc20,n_apc)))))
   in Cell
3. R3: (nothing) => APC
   modifier: Cdk1CycB
   rate = (Cell * (((AK + (BK * pow((0.005 * Cdk1_CycB),n_K) / (pow((0.005 * Cdk1_CycB),n_K) + pow(EC50K,n_K)))) * (1.0 - APC_cdc20)) - ((AP + (BP * pow(EC50P,n_P) / (pow(APC_cdc20,n_P) + pow(EC50P,n_P)))) * APC_cdc20)))
   in Cell

Parameters
Ks = 0.1 nmol.ml-1.min-1; Adeg = 0.001 min-1; Bdeg = 0.02 min-1; Acdc = 0.5 min-1; Bcdc = 1.5 min-1; EC50cdc = 30 nmol.ml-1; n_cdc = 10; Awee = 0.5 min-1; Bwee = 1 min-1; EC50wee = 30 nmol.ml-1; n_wee = 10; EC50apc = 0.5
n_apc = 10; AK = 0 min-1; BK = 0.25 min-1; EC50K = 0.18; n_K = 5; AP = 0.025 min-1; BP = 0.5 min-1; EC50P = 0.18; n_P = 5

This is CM_PM27768873 (Virtual Cell model).

Publication: PMID 27768873

cloned from 'CM_PM27768873' owned by user ModelBrick